Ifosfamide <=> Dechloroethylcyclophosphamide + Chloroacetaldehyde
KEGG reaction R08286

[Equation]
Ifosfamide <=> Dechloroethylcyclophosphamide + Chloroacetaldehyde

[Compounds]
* Chloroacetaldehyde (C06754, C2H3ClO)
* Ifosfamide (C07047, C7H15Cl2N2O2P)
* Dechloroethylcyclophosphamide (C16550, C5H12ClN2O2P)

[Substrate-product pairs]
* Chloroacetaldehyde / Ifosfamide (RC02225)
* Ifosfamide / Dechloroethylcyclophosphamide (RC02229)

[Pathways]
* Drug metabolism - cytochrome P450 (map00982)

[Enzymes]
* unspecific monooxygenase (EC 1.14.14.1)
* (EC 1.14.14.-)

[Orthologs]
* cytochrome P450 family 3 subfamily A4 (CYP3A4, K17689): human CYP3A4
* cytochrome P450 family 3 subfamily A5 (CYP3A5, K17690): human CYP3A5
* cytochrome P450 family 2 subfamily B6 (CYP2B6, K17709): human CYP2B6

[Comment]
* CYP2B6, CYP3A4/5
* incomplete reaction
